Maturation

Organism: Oryza sativa
Source: Plant Reactome R-OSA-9675782

The dominant mechanism of flap cleavage requires Flap Endonuclease1 (FEN1) to cleave the 5' flap structure and DNA ligase to seal the nick. Other models of Okazaki fragment maturation require DNA2 and/or RNASE H in addition to FEN1 for efficient processing of the flap structure (Schultz et al., 2007).
Evidence (PubMed): 11851910, 14527718, 17556508, 10798612

Parent pathway: Synthesis of DNA

Steps (the source gives no order; links and order are inferred where one step's product is used by another):

Reaction 1: Recruitment of DNA2 endonuclease
Inputs: Processive complex:Okazaki fragment:Flap:RPA heterotrimer + Os04g0588200
Outputs: Processive complex:Okazaki fragment:Flap:RPA heterotrimer:DNA2
Takes place in: nucleoplasm
Where:
  Processive complex:Okazaki fragment:Flap:RPA heterotrimer = complex of Processive complex:Okazaki fragment:Flap, RPA-C
  Processive complex:Okazaki fragment:Flap = complex of Processive complex:Okazaki fragment, Flap
  Processive complex:Okazaki fragment = complex of Processive complex, Okazaki fragment
  Processive complex = complex of DNA polymerase delta tetramer, RNA primer:DNA primer:origin duplex:PCNA homotrimer
  DNA polymerase delta tetramer = complex of POLD1, POLD2, POLD3 (Os01g0204000), POLD4 (Os09g0520100)
  RNA primer:DNA primer:origin duplex:PCNA homotrimer = complex of RNA primer:origin duplex:DNA primer, PCNA homotrimer
  RNA primer:origin duplex:DNA primer = complex of DNA primer, RNA primer:origin duplex:DNA polymerase alpha:primase complex
  RNA primer:origin duplex:DNA polymerase alpha:primase complex = complex of RNA primer, origin of replication, DNA polymerase alpha:primase
  DNA polymerase alpha:primase = complex of POLA1 (Os01g0868300), POLA2 (Os12g0242900), POLA3 (Os07g0406800), POLA4 (Os05g0358200)
  PCNA homotrimer = complex of 3 PCNA (Os02g0805200)
  RPA-C = complex of RPA3, RPA1C, RPA2C
  Processive complex:Okazaki fragment:Flap:RPA heterotrimer:DNA2 = complex of Processive complex:Okazaki fragment:Flap:RPA heterotrimer, Os04g0588200
Leads to: step 2

Reaction 2: Removal of RNA primer and dissociation of RPA and DNA2
Inputs: Processive complex:Okazaki fragment:Flap:RPA heterotrimer:DNA2
Outputs: Processive complex:Okazaki fragment:Remaining flap + RPA-C + Os04g0588200 + AMP + CMP + GMP + UMP
Takes place in: nucleoplasm
Where:
  Processive complex:Okazaki fragment:Remaining flap = complex of Okazaki fragment, Remaining Flap, origin of replication, PCNA homotrimer, DNA polymerase delta tetramer
  CMP = cytidine 5'-monophosphate(2-)
  GMP = guanosine 5'-monophosphate(2-)
  UMP = uridine 5'-monophosphate(2-)
Leads to: step 1, step 3

Reaction 3: Removal of remaining Flap
Inputs: Processive complex:Okazaki fragment:Remaining flap
Outputs: Processive complex:nicked DNA from adjacent Okazaki fragments
Takes place in: nucleoplasm
Enzyme or catalyst: FEN1A, 5'-flap endonuclease activity
Where:
  Processive complex:nicked DNA from adjacent Okazaki fragments = complex of origin of replication, PCNA homotrimer, DNA polymerase delta tetramer, Okazaki fragment minus Flap
Evidence (PubMed): 11851910, 14527718

Reaction 4: Joining of adjacent Okazaki fragments
Inputs: Okazaki fragment
Outputs: ligated okazaki fragment
Takes place in: nucleoplasm
Enzyme or catalyst: LIG1 (Os10g0489200), DNA ligase activity (EC 6.5.1)

Participating genes (15): FEN1A, Os01g0204000, Os01g0868300, Os02g0805200, Os04g0588200, Os05g0358200, Os07g0406800, Os09g0520100, Os10g0489200, Os12g0242900, POLD1, POLD2, RPA1C, RPA2C, RPA3